Pentose phosphate pathway, archaea, fructose-6P => ribose-5P
KEGG module M00580
Class: Pathway modules > Carbohydrate metabolism > Central carbohydrate metabolism

Reaction steps:
(1) D-Fructose 6-phosphate => D-arabino-Hex-3-ulose 6-phosphate. D-arabino-Hex-3-ulose 6-phosphate <=> D-Fructose 6-phosphate (R05339, EC 5.3.1.27); catalysed by 6-phospho-3-hexuloisomerase (hxlB, K08094), 3-hexulose-6-phosphate synthase / 6-phospho-3-hexuloisomerase (hps-phi, K13831).
(2) D-arabino-Hex-3-ulose 6-phosphate => D-Ribulose 5-phosphate. D-Ribulose 5-phosphate + Formaldehyde <=> D-arabino-Hex-3-ulose 6-phosphate (R05338, EC 4.1.2.43); catalysed by 3-hexulose-6-phosphate synthase (hxlA, K08093), bifunctional enzyme Fae/Hps (fae-hps, K13812), 3-hexulose-6-phosphate synthase / 6-phospho-3-hexuloisomerase (hps-phi, K13831).
(3) D-Ribulose 5-phosphate => D-Ribose 5-phosphate. D-Ribose 5-phosphate <=> D-Ribulose 5-phosphate (R01056, EC 5.3.1.6); catalysed by ribose 5-phosphate isomerase A (rpiA, K01807). Genes: human 101060545, RPIA; budding yeast RKI1; Arabidopsis RSW10, RPI2, EMB3119, AT5G44520; E. coli rpiA.

Required orthologs, block by block:
(1) [6-phospho-3-hexuloisomerase (hxlB, K08094), then [3-hexulose-6-phosphate synthase (hxlA, K08093) or bifunctional enzyme Fae/Hps (fae-hps, K13812)]] or 3-hexulose-6-phosphate synthase / 6-phospho-3-hexuloisomerase (hps-phi, K13831)
(2) ribose 5-phosphate isomerase A (rpiA, K01807)

Logical definition:
((K08094 (K08093,K13812)),K13831) K01807

Organisms with the complete set:
  766 genomes: Bacteria 488, Archaea 278
  Including Escherichia coli O17:K52:H18 UMN026 (ExPEC), Salmonella enterica subsp. enterica serovar Typhimurium LT2, Salmonella enterica subsp. enterica serovar Typhimurium 14028S, Salmonella enterica subsp. enterica serovar Typhimurium D23580, Salmonella enterica subsp. enterica serovar Typhimurium SL1344, Salmonella enterica subsp. enterica serovar Typhimurium T000240

Pathways:
  Pentose phosphate pathway (map00030)
  Metabolic pathways (map01100)
  Microbial metabolism in diverse environments (map01120)
  Carbon metabolism (map01200)
  Biosynthesis of amino acids (map01230)
